iEC1349_Crooks: Alternate Carbon and Nitrogen source, Amines and Polyamines Metabolism
Organism: Escherichia coli ATCC 8739
1 reaction and 1 gene.
The model file names no subsystems; reactions are grouped by the subsystem or pathway that their identifiers have in BiGG, VMH, KEGG or MetaCyc, so a group may be only a fragment of its pathway.

1. Betaine-aldehyde dehydrogenase (BETALDHy), EC 1.2.1.8
   Betaine aldehyde + H2O + NADP+ → Glycine betaine + 2 H+ + NADPH  (cytosol)
   Genes: ECOLC_RS17785
   Rhea 30070, 30069; KEGG R02566; MetaNetX MNXR96238